Organism: Bos taurus
Type: enzyme
General function: Energy production and conversion

Associated metabolites:
Hydrogen

Protein: ATP synthase subunit a (UniProt Q85AQ8, BMDBP00781)